Reaction: Phosphatidylinositol 4,5-bisphosphate (homo sapiens, C16:0, C16:0) (MNXM146601) + ATP (MNXM3) = Pail345p hs 16 0 16 0 (MNXM147544) + ADP (MNXM40333)
Not balanced or not checked.
Compounds:
- Phosphatidylinositol 4,5-bisphosphate (homo sapiens, C16:0, C16:0) (MNXM146601; biggM:pail45p_hs_16_0_16_0)
- ATP (MNXM3; chebi:30616), C10H12N5O13P3, charge -4, SMILES NC1=NC=NC2=C1N=CN2[C@@H]1O[C@H](COP(=O)([O-])OP(=O)([O-])OP(=O)([O-])[O-])[C@@H](O)[C@H]1O
- Pail345p hs 16 0 16 0 (MNXM147544; biggM:pail345p_hs_16_0_16_0)
- ADP (MNXM40333; chebi:456216), C10H12N5O10P2, charge -3, SMILES NC1=NC=NC2=C1N=CN2[C@@H]1O[C@H](COP(=O)([O-])OP(=O)([O-])[O-])[C@@H](O)[C@H]1O

The same reaction in each source database:
- BiGG: ADP C10H12N5O10P2 + H+ + Pail345p hs 16 0 16 0[c] = ATP C10H12N5O13P3 + Phosphatidylinositol 4,5-bisphosphate (homo sapiens, C16:0, C16:0)

Names: PI4P5K 16 0 16 0

Source identifiers: BiGG PI4P5K_16_0_16_0
MetaNetX MNXR102766
